Pathway figure: Schematic diagram of the NFKB signaling pathway
Paper: Molecular Mechanisms of System Control of NF-κB Signaling by IκBα. Diego U. Ferreiro, et al. Biochemistry. ;49(8):1560-1567. PMC2865148, Figure 1
Text mining of the figure suggests these Homo sapiens genes: IKBKB, NFKBIA, IKBKG, NFKB1, CHUK

Caption: Schematic diagram of the NF-κB signaling pathway. The figure places emphasis on the role of IκBα, showing the different degradation pathways and transcriptional activation of new IκBα synthesis. The newly synthesized IκBα is either degraded, binds to an NF-κB in the cytoplasm, or enters the nucleus and binds nuclear NF-κB. This feedback part of the pathway is indicated by red arrows.
